MORN2: pathway-derived functional interactions
Reactome functional interaction network. Organism: Homo sapiens.

- MORN2 is acted on by [expression control] CEBPB, FOXA2.